cobaltous chloride
Macaca mulatta, Comparative Toxicogenomics Database, MeSH C018021

Cobaltous chloride results in increased expression of protein:
- EPA1, RELA, VEGFA (PMID 22275802)

Interactions in context:
- sirtinol inhibits the reaction [cobaltous chloride results in increased expression of EPA1 protein] (PMID 22275802)
- sirtinol inhibits the reaction [cobaltous chloride results in increased expression of RELA protein] (PMID 22275802)
- [cobaltous chloride co-treated with sirtinol] results in decreased expression of SIRT1 protein (PMID 22275802)
- [cobaltous chloride results in decreased abundance of Oxygen] which results in increased expression of SIRT1 protein (PMID 24319332)
- Resveratrol inhibits the reaction [[cobaltous chloride results in decreased abundance of Oxygen] which results in increased expression of SIRT1 protein] (PMID 24319332)
- [cobaltous chloride results in decreased abundance of Oxygen] which results in increased secretion of VEGFA protein (PMID 24319332)
- Resveratrol inhibits the reaction [[cobaltous chloride results in decreased abundance of Oxygen] which results in increased secretion of VEGFA protein] (PMID 24319332)
- sirtinol inhibits the reaction [cobaltous chloride results in increased expression of VEGFA protein] (PMID 22275802)

Effects on cell and tissue processes:
- cobaltous chloride affects cell population proliferation, in Choroid, Endothelial Cells, Cell Line (PMID 22275802)
- cobaltous chloride results in increased negative regulation of mitotic cell cycle, in Choroid, Endothelial Cells, Cell Line (PMID 22275802)
- cobaltous chloride deficiency affects positive regulation of cell population proliferation, in Choroid, Endothelial Cells, Cell Line (PMID 24319332)
- Resveratrol inhibits the reaction [cobaltous chloride deficiency affects positive regulation of cell population proliferation], in Choroid, Endothelial Cells, Cell Line (PMID 24319332)
- cobaltous chloride deficiency affects response to hypoxia, in Choroid, Endothelial Cells, Cell Line (PMID 24319332)
